IER5L (Homo sapiens): relations recorded in Comparative Toxicogenomics Database
This database curates links between chemicals and genes. Its gene-to-gene pairs are inferred by rule, often only because both genes are linked to the same chemical, so the cited papers may not show a direct effect.

IER5L has its expression controlled by NOG [PMID 27188386]; RGS2 [PMID 34170685]; TGFB1 [PMID 30165855].
IER5L is affected by 17alpha-ethynylestradiol [PMID 18936297, 20170705]; 17beta-estradiol [PMID 23019147, 30165855]; 2,3,7,8-tetrachlorodibenzodioxine [PMID 20106945, 21632981, 26238291]; Arsenic Trioxide [PMID 20458559]; Licochalcone B [PMID 33647349]; N(alpha)-methyl-L-tryptophan [PMID 31054353]; Resveratrol [PMID 23557933]; S-(1,2-dichlorovinyl)-L-cysteine [PMID 35811015]; acrylamide [PMID 32763439]; aflatoxin B1 [PMID 28458013]; aristolochic acid A [PMID 33212167]; atrazine [PMID 22378314]; azathioprine [PMID 22623647]; benzo[a]pyrene [PMID 22228805, 22610609, 27901495, 32234424]; bisphenol A [PMID 20170705, 21786754]; butanal [PMID 26079696]; cadmium dichloride [PMID 26472689]; coumestrol [PMID 19167446]; cyclosporin A [PMID 27989131]; dexamethasone [PMID 25047013]; dimethylarsinous acid [PMID 23487506]; dorsomorphin [PMID 27188386]; ethyl methanesulfonate [PMID 23649840]; formaldehyde [PMID 23649840]; genistein [PMID 23019147].
IER5L is affected by lipopolysaccharide [PMID 35811015]; methyl methanesulfonate [PMID 23649840]; methylisothiazolinone [PMID 31629900]; methylmercury chloride [PMID 23458150, 28001369]; microcystin-LR [PMID 27796937]; niclosamide [PMID 36318118]; phenylmercury acetate [PMID 26272509, 27188386]; progesterone [PMID 18037150]; propanal [PMID 26079696]; quercetin [PMID 21632981]; silicon dioxide [PMID 23806026]; sodium arsenite [PMID 29319823]; sunitinib [PMID 31533062]; thimerosal [PMID 24675092, 27188386]; trichostatin A [PMID 24935251]; urethane [PMID 28818685]; valproic acid [PMID 23179753, 24935251, 25979313, 28001369, 29154799]; vorinostat [PMID 27188386].